A human disease entry

Genes:
(PAPA1,PAPB) GLI3 (GLI family zinc finger 3)
(PAPA6) ZNF141 (zinc finger protein 141)
(PAPA7) IQCE (IQ motif containing E)
(PAPA8) GLI1 (GLI family zinc finger 1)
(PAPA9) CIBAR1 (CBY1 interacting BAR domain containing 1)
(PAPA10) KIAA0825 (KIAA0825)

Pathways:
Hedgehog signaling pathway (hsa04340)

Networks:
HH signaling (nt06501)

The disease described above: Postaxial polydactyly
KEGG disease H01852
Category: Congenital malformation

Postaxial polydactyly (PAP) is one of the commonest congenital malformations. Both isolated and syndromic forms of PAP have been reported. PAP is characterized by duplication of the fifth finger/toe on the ulnar/fibular side of hands/feet. A small projection of tissue or scar mark just below the proximal interphalangeal crease can also be the only clinical finding. PAP is clinically classified into type A (PAPA) with fully developed extra digit and type B (PAPB) with incompletely developed digit. PAPA is a genetically heterogeneous disorder and exhibits either autosomal dominant or recessive manner of inheritance. Given that both isolated PAPA1 and PAPB are caused by the mutations in the GLI3 gene, PAPB may be considered as a variant of PAPA1 in genetics.

Classification:
Human diseases in ICD-11 classification > 20 Developmental anomalies > Structural developmental anomalies primarily affecting one body system > Structural developmental anomalies of the skeleton > LB78  Polydactyly
Pathway-based classification of diseases > Signal transduction > nt06501  HH signaling

Comment:
See also H01226 GLI3 morphopathies.

Cross-references:
ICD-11: LB78.2 LB78.3
MeSH: C562429
OMIM: 174200 615226 617642 618123 618219 618498

References:
Deng H et al. Advances in the molecular genetics of non-syndromic polydactyly. Expert Rev Mol Med 17:e18 (2015) doi:10.1017/erm.2015.18
Verma PK and El-Harouni AA. Review of literature: genes related to postaxial polydactyly. Front Pediatr 3:8 (2015) doi:10.3389/fped.2015.00008
Furniss D et al. Nonsense-mediated decay and the molecular pathogenesis of mutations in SALL1 and GLI3. Am J Med Genet A 143A:3150-60 (2007) PMID:18000979 [PAPA1,PAPB]
Kalsoom UE et al. Whole exome sequencing identified a novel zinc-finger gene ZNF141 associated with autosomal recessive postaxial polydactyly type A. J Med Genet 50:47-53 (2013) PMID:23160277 [PAPA6]
Umair M et al. Exome sequencing revealed a splice site variant in the IQCE gene underlying post-axial polydactyly type A restricted to lower limb. Eur J Hum Genet 25:960-965 (2017) PMID:28488682 [PAPA7]
Palencia-Campos A et al. GLI1 inactivation is associated with developmental phenotypes overlapping with Ellis-van Creveld syndrome. Hum Mol Genet 26:4556-4571 (2017) PMID:28973407 [PAPA8]
Schrauwen I et al. FAM92A Underlies Nonsyndromic Postaxial Polydactyly in Humans and an Abnormal Limb and Digit Skeletal Phenotype in Mice. J Bone Miner Res 34:375-386 (2019) PMID:30395363 [PAPA9]
Ullah I et al. Variants in KIAA0825 underlie autosomal recessive postaxial polydactyly. Hum Genet 138:593-600 (2019) PMID:30982135 [PAPA10]
